Reserpine
Papio, Comparative Toxicogenomics Database, MeSH D012110

Effects on cell and tissue processes:
- Reserpine affects regulation of blood circulation, in Cerebral Cortex (PMID 961902)
